MNXR95755: Aldehyde dehydrogenase (butanal, NAD)

Reaction: butanal (MNXM1017) + NAD(+) (MNXM8) + H2O (WATER) = NADH (MNXM10) + 2 H(+) (MNXM1) + butanoate (MNXM458)
Mass and charge balanced.
Compounds:
- butanal (MNXM1017; chebi:15743), C4H8O, charge 0, SMILES CCCC=O
- NAD(+) (MNXM8; chebi:57540), C21H26N7O14P2, charge -1, SMILES NC(=O)C1=CC=C[N+]([C@@H]2O[C@H](COP(=O)([O-])OP(=O)([O-])OC[C@H]3O[C@@H](N4C=NC5=C4N=CN=C5N)[C@H](O)[C@@H]3O)[C@@H](O)[C@H]2O)=C1
- H2O (WATER; mnx:WATER), H2O, charge 0, SMILES [H]O[H]
- NADH (MNXM10; chebi:57945), C21H27N7O14P2, charge -2, SMILES NC(=O)C1=CN([C@@H]2O[C@H](COP(=O)([O-])OP(=O)([O-])OC[C@H]3O[C@@H](N4C=NC5=C4N=CN=C5N)[C@H](O)[C@@H]3O)[C@@H](O)[C@H]2O)C=CC1
- H(+) (MNXM1; mnx:PROTON), H, charge 1, SMILES [H+]
- butanoate (MNXM458; chebi:17968), C4H7O2, charge -1, SMILES CCCC(=O)[O-]
EC numbers: 1.2.1.19 (aminobutyraldehyde dehydrogenase); 1.2.1.24 (succinate-semialdehyde dehydrogenase (NAD(+))); 1.2.1.3 (aldehyde dehydrogenase (NAD(+))); 1.2.1.5 (aldehyde dehydrogenase [NAD(P)(+)])

The same reaction in each source database:
- BiGG ALDD4 (Aldehyde dehydrogenase (butanal, NAD)): Butyrate (n-C4:0) + 2 H+ + Nicotinamide adenine dinucleotide - reduced = Butanal C4H8O + H2O H2O + Nicotinamide adenine dinucleotide
- Rhea 69088: butanal + NAD(+) + H2O = butanoate + NADH + 2 H(+)
- SABIO-RK 6490: NAD+ + H2O + Butanal = NADH + H+ + Butanoate
- ModelSEED rxn08111 (aldehyde dehydrogenase [NAD(P)+]; ALDEHYDE-DEHYDROGENASE-NADORNOP+-RXN.c.metaexp.BUTANAL_BUTYRIC_ACID_NAD_NADH; ALDH; aldehyde dehydrogenase (butanal, NAD); aldehyde:NAD(P)+ oxidoreductase): H2O + NAD + Butanal = NADH + 2 H+ + Butyrate
